EC 2.4.1.13: sucrose synthase (BRENDA) (part 5 of 11)

KM (continued):
- 220 mM for sucrose (isoform SUS4, with ADP as cosubstrate, at pH 7.0 and 37°C); Solanum tuberosum [Schmoelzer 2016]
- 24.47 mM for sucrose (wild type enzyme isoform SUS2, at pH 5.5 and 50°C); Glycyrrhiza uralensis [Zhang 2019]
- 28.2 mM for sucrose (isoform SUS1, with UDP as cosubstrate, at pH 7.0 and 30°C); Pyrus pyrifolia [Schmoelzer 2016]
- 288-303 mM for sucrose; Anabaena sp. [Porchia 1999]
- 3.3-3.8 mM for ADP; Oryza sativa [Nomura 1973]
- 3.59 mM for UDP-glucose (pH 7.5, isoform SuSyA); Saccharum officinarum [Schafer 2005]
- 3.7 mM for CDP; Anabaena sp. [Porchia 1999]
- 3.7 mM for D-fructose (with UDP-alpha-D-glucose as cosubstrate, at pH 7.5 and 30°C); Glycine max [Schmoelzer 2016]
- 3.7-5 mM for fructose; Prunus persica, Ipomoea nil, Glycine max, Populus tremuloides [Moriguchi 1988, Hisajima 1981, Morell 1985, Graham 1978]
- 3.8 mM for ADP-alpha-D-glucose (at pH 8.0 and 37°C); Oryza sativa [Schmoelzer 2016]
- 30 mM for sucrose (cosubstrate: UDP); Hordeum vulgare, Solanum tuberosum [Baroja-Fernandez 2003]
- 30 mM for sucrose (with UDP as cosubstrate, at pH 6.0 and 37°C); Oryza sativa [Schmoelzer 2016]
- 30 mM for sucrose (with UDP as cosubstrate, at pH 7.0 and 37°C); Hordeum vulgare [Schmoelzer 2016]
- 30.3 mM for sucrose (25°C, isoform SuSy2); Nicotiana tabacum [Matic 2004]
- 303 mM for sucrose (with UDP as cosubstrate, at pH 6.5 and 30°C); Anabaena sp. [Schmoelzer 2016]
- 305 mM for sucrose (with ADP as cosubstrate, at pH 6.5 and 30°C); Anabaena sp. [Schmoelzer 2016]
- 31 mM for sucrose (with UDP as cosubstrate, at pH 6.0 and 37°C); Ipomoea batatas [Schmoelzer 2016]
- 31.3 mM for sucrose (with UDP as cosubstrate, at pH 7.5 and 30°C); Glycine max [Schmoelzer 2016]
- 31.58 mM for sucrose (isoform SUS1, with UDP as cosubstrate, at pH 6.0 and 25°C); Arabidopsis thaliana [Schmoelzer 2016]
- 32.1 mM for sucrose (isoform SUS1, with UDP as cosubstrate, at pH 7.5 and 30°C); Pisum sativum [Schmoelzer 2016]
- 321 mM for sucrose (pH 7.0, 60°C, with UDP); Nitrosomonas europaea [Diricks 2015]
- 321 mM for sucrose (with UDP as cosubstrate, at pH 7.0 and 60°C); Nitrosomonas europaea [Schmoelzer 2016]
- 33 mM for sucrose (with UDP as cosubstrate, at pH 8.3 and 30°C); Helianthus tuberosus [Schmoelzer 2016]
- 33.3 mM for ADP (at pH 7.5 and 37°C); Manihot esculenta [Schmoelzer 2016]
- 35 mM for sucrose (isoform SUS4, with UDP as cosubstrate, at pH 7.0 and 37°C); Solanum tuberosum [Schmoelzer 2016]
- 35.9 mM for sucrose (pH 7.0); Saccharum sp. [Schäfer 2004a]
- 35.9 mM for sucrose (pH 7.0, isoform SuSyC); Saccharum officinarum [Schafer 2005]
- 35.9 mM for sucrose (with UDP as cosubstrate, at pH 7.0, temperature not specified in the publication); Saccharum sp. [Schmoelzer 2016]
- 37.6 mM for sucrose; Pyrus pyrifolia [Tanase 2000]
- 4.2 mM for D-fructose (with ADP-alpha-D-glucose as cosubstrate, at pH 7.5 and 30°C); Anabaena sp. [Schmoelzer 2016]
- 4.37 mM for D-fructose (isoform SUS1, with UDP-alpha-D-glucose as cosubstrate, at pH 9.5 and 25°C); Arabidopsis thaliana [Schmoelzer 2016]
- 4.5 mM for GDP; Anabaena sp. [Porchia 1999]
- 4.8 mM for D-fructose (with UDP-alpha-D-glucose as cosubstrate, at pH 8.5 and 25°C); Prunus persica [Schmoelzer 2016]
- 4.97 mM for D-fructose (isoform SUS4, with UDP-alpha-D-glucose as cosubstrate, at pH 9.5 and 25°C); Arabidopsis thaliana [Schmoelzer 2016]
- 40 mM for D-fructose (with ADP-alpha-D-glucose as cosubstrate, at pH 8.0 and 37°C); Oryza sativa [Schmoelzer 2016]
- 40 mM for fructose (cosubstrate ADPglucose); Oryza sativa [Nomura 1973]
- 40 mM for sucrose (with ADP as cosubstrate, at pH 7.0 and 60°C); Nitrosomonas europaea [Schmoelzer 2016]
- 40 mM for sucrose (with UDP as cosubstrate, at pH 6.5 and 30°C); Zea mays [Schmoelzer 2016]
- 41.8 mM for sucrose (pH 7.0, isoform SuSyA); Saccharum officinarum [Schafer 2005]
- 42 mM for D-fructose (isoform SUS3, with UDP-alpha-D-glucose as cosubstrate, at pH 9.5 and 25°C); Arabidopsis thaliana [Schmoelzer 2016]
- 42.7 mM for sucrose (isoform SUS2, with UDP as cosubstrate, at pH 7.5 and 30°C); Pisum sativum [Schmoelzer 2016]
- 43.8 mM for sucrose (mutant enzyme SUS2-DELTA9, at pH 5.5 and 50°C); Glycyrrhiza uralensis [Zhang 2019]
- 48 mM for sucrose (cosubstrate UDP, pH 7.0, 37°C); Arabidopsis thaliana [Baroja-Fernandez 2012]
- 5 mM for D-fructose (recombinant enzyme expressed in Saccharomyces cerevisiae); Solanum tuberosum [Sauerzapfe 2008]
- 5 mM for sucrose; Triticum aestivum [Anand 1986]
- 5.3 mM for UDP-alpha-D-glucose (at pH 8.0 and 37°C); Oryza sativa [Schmoelzer 2016]
- 5.3-6 mM for UDPglucose; Oryza sativa [Nomura 1973]
- 5.3-6 mM for UDPglucose (cosubstrate UDPfructose, isozyme SS2); Cucumis sativus [Gross 1982]
- 5.3-6 mM for UDPglucose (cosubstrate fructose); Tetradesmus obliquus [Duran 1977]
- 5.41 mM for sucrose (wild type enzyme isoform SUS1, at pH 5.5 and 50°C); Glycyrrhiza uralensis [Zhang 2019]
- 5.5 mM for D-fructose (isoform SUS1, with UDP-alpha-D-glucose as cosubstrate, at pH 9.0 and 30°C); Solanum tuberosum [Schmoelzer 2016]
- 5.5 mM for D-fructose (recombinant enzyme expressed in Escherichia coli); Solanum tuberosum [Sauerzapfe 2008]
- 5.6 mM for D-fructose (pH 7.0, 37°C, recombinant enzyme, with ADP-glucose); Thermosynechococcus vestitus [Figueroa 2013]
- 5.6 mM for D-fructose (pH 7.0, 60°C, with ADP-glucose); Nitrosomonas europaea [Wu 2015]
- 5.6 mM for D-fructose (with ADP-alpha-D-glucose as cosubstrate, at pH 7.0 and 37°C); Thermosynechococcus vestitus [Schmoelzer 2016]
- 5.6 mM for D-fructose (with ADP-alpha-D-glucose as cosubstrate, at pH 8.0 and 37°C); Nitrosomonas europaea [Schmoelzer 2016]
- 52 mM for D-fructose (with UDP-alpha-D-glucose as cosubstrate, at pH 7.5 and 30°C); Anabaena sp. [Schmoelzer 2016]
- 52-290 mM for sucrose; Prunus persica, Ipomoea nil, Tetradesmus obliquus, Chlorella vulgaris, Zea mays [Moriguchi 1988, Hisajima 1981, Duran 1977, Echt 1985]
- 52-290 mM for sucrose (cosubstrate UDP); Oryza sativa [Nomura 1973]
- 52-290 mM for sucrose (pH 6); Beta vulgaris [Avigad 1966]
- 53 mM for sucrose (cosubstrate UDP, pH 7.0, 37°C); Arabidopsis thaliana [Baroja-Fernandez 2012]
- 53 mM for sucrose (isoform SUS1, with UDP as cosubstrate, at pH 7.0 and 37°C); Arabidopsis thaliana [Schmoelzer 2016]
- 53 mM for sucrose (with UDP as cosubstrate, at pH 6.5 and 25°C); Solanum chmielewskii [Schmoelzer 2016]
- 54.3 mM for sucrose (isoform SUS2, with UDP as cosubstrate, at pH 7.0 and 30°C); Pyrus pyrifolia [Schmoelzer 2016]
- 55 mM for sucrose (with UDP as cosubstrate, at pH 6.0 and 37°C); Solanum tuberosum [Schmoelzer 2016]
- 6.07 mM for D-fructose (with UDP-alpha-D-glucose as cosubstrate, at pH 7.5, temperature not specified in the publication); Vigna radiata [Schmoelzer 2016]
- 6.07 mM for fructose; Vigna radiata [Nakai 1997]
- 6.07 mM for UDP-alpha-D-glucose (isoform SUS1, at pH 9.0 and 30°C); Solanum tuberosum [Schmoelzer 2016]
- 6.49 mM for D-fructose (pH 7.3); Saccharum sp. [Schäfer 2004a]
- 6.49 mM for D-fructose (pH 7.5, isoform SuSyC); Saccharum officinarum [Schafer 2005]
- 6.49 mM for D-fructose (with UDP-alpha-D-glucose as cosubstrate, at pH 7.3, temperature not specified in the publication); Saccharum sp. [Schmoelzer 2016]
- 6.6 mM for UDP (at pH 7.5 and 37°C); Manihot esculenta [Schmoelzer 2016]
- 6.62 mM for D-fructose (pH 7.5, isoform SuSyA); Saccharum officinarum [Schafer 2005]
- 6.7 mM for ADP-alpha-D-glucose (at pH 7.5 and 37°C); Manihot esculenta [Schmoelzer 2016]
- 6.9 mM for D-fructose (with UDP-alpha-D-glucose as cosubstrate, at pH 8.0 and 37°C); Oryza sativa [Schmoelzer 2016]
- 60 mM for sucrose (recombinant enzyme expressed in Saccharomyces cerevisiae); Solanum tuberosum [Sauerzapfe 2008]
- 62.5 mM for sucrose (with UDP as cosubstrate, at pH 7.0 and 25°C); Prunus persica [Schmoelzer 2016]
- 67.5 mM for sucrose (isoform SUS3, with UDP as cosubstrate, at pH 7.5 and 30°C); Pisum sativum [Schmoelzer 2016]
- 7.78 mM for fructose (recombinant enzyme); Vigna radiata [Nakai 1997]
- 7.8 mM for UDP (at pH 7.0 and 60°C); Acidithiobacillus caldus [Schmoelzer 2016, Diricks 2017]
- 7.8 mM for UDP (pH 7.0, 60°C); Acidithiobacillus caldus [Diricks 2015]
- 8.3 mM for UDP-alpha-D-glucose (at pH 7.5 and 37°C); Manihot esculenta [Schmoelzer 2016]
- 8.4 mM for D-fructose (isoform SUS1, with UDP-alpha-D-glucose as cosubstrate, at pH 8.0 and 30°C); Pyrus pyrifolia [Schmoelzer 2016]
- 8.4 mM for D-fructose (with UDP-alpha-D-glucose as cosubstrate, at pH 8.5 and 25°C); Solanum chmielewskii [Schmoelzer 2016]
- 8.5 mM for GDP (pH 7.0, 60°C); Acidithiobacillus caldus [Diricks 2015]
- 80.3 mM for sucrose (isoform SUS1, with UDP as cosubstrate, at pH 7.5 and 30°C); Solanum tuberosum [Schmoelzer 2016]
- 80.3 mM for sucrose (recombinant enzyme expressed in Escherichia coli); Solanum tuberosum [Sauerzapfe 2008]
- 9.1 mM for D-fructose (isoform SUS3, with UDP-alpha-D-glucose as cosubstrate, at pH 9.0 and 30°C); Pisum sativum [Schmoelzer 2016]
- 9.61 mM for sucrose (mutant enzyme SUS1-DELTA9, at pH 5.5 and 50°C); Glycyrrhiza uralensis [Zhang 2019]
- 90 mM for sucrose (wild-type, pH 7, 37°C); Micractinium conductrix [Chen 2023]
- 91 mM for sucrose (isoform SUS2, with UDP as cosubstrate, at pH 6.5 and 35°C); Beta vulgaris [Schmoelzer 2016]
- 91 mM for sucrose (pH 6.5, 35°C, SuSyII); Beta vulgaris [Klotz 2003]

kcat:
- 0.13 s-1 for D-fructose (with UDP-alpha-D-glucose as cosubstrate, at pH 7.5, temperature not specified in the publication); Vigna radiata [Schmoelzer 2016]
- 0.13 s-1 for UDP-alpha-D-glucose (at pH 7.5, temperature not specified in the publication); Vigna radiata [Schmoelzer 2016]
- 0.18 s-1 for sucrose (with UDP as cosubstrate, at pH 6.5 and 30°C); Oryza sativa [Schmoelzer 2016]
- 0.18 s-1 for UDP (at pH 6.5 and 30°C); Oryza sativa [Schmoelzer 2016]
- 0.2 s-1 for UDP (isoform SUS1, at pH 7.5 and 30°C); Solanum tuberosum [Schmoelzer 2016]
- 0.25 s-1 for sucrose (isoform SUS1, with UDP as cosubstrate, at pH 7.5 and 30°C); Solanum tuberosum [Schmoelzer 2016]
- 0.32 s-1 for D-fructose (isoform SUS1, with UDP-alpha-D-glucose as cosubstrate, at pH 9.0 and 30°C); Solanum tuberosum [Schmoelzer 2016]
- 0.34 s-1 for UDP-alpha-D-glucose (isoform SUS1, at pH 9.0 and 30°C); Solanum tuberosum [Schmoelzer 2016]
- 0.7 s-1 for D-fructose (isoform SUS2, with UDP-alpha-D-glucose as cosubstrate, at pH 8.0 and 30°C); Pyrus pyrifolia [Schmoelzer 2016]
- 0.7 s-1 for sucrose (isoform SUS2, with UDP as cosubstrate, at pH 7.0 and 30°C); Pyrus pyrifolia [Schmoelzer 2016]
- 0.7 s-1 for UDP (isoform SUS2, at pH 7.0 and 30°C); Pyrus pyrifolia [Schmoelzer 2016]
- 0.7 s-1 for UDP-alpha-D-glucose (isoform SUS2, at pH 8.0 and 30°C); Pyrus pyrifolia [Schmoelzer 2016]
- 0.77 s-1 for ADP (at pH 7.0 and 25°C); Vicia faba [Schmoelzer 2016]
- 1.1 s-1 for ADP (isoform SUS2, at pH 7.0 and 30°C); Pyrus pyrifolia [Schmoelzer 2016]
- 1.1 s-1 for D-fructose (with ADP-alpha-D-glucose as cosubstrate, at pH 7.0 and 37°C); Thermosynechococcus vestitus [Schmoelzer 2016]
- 1.7 s-1 for ADP-alpha-D-glucose (at pH 7.0 and 37°C); Thermosynechococcus vestitus [Schmoelzer 2016]
- 10.5 s-1 for UDP-alpha-D-glucose (at pH 8.0 and 37°C); Oryza sativa [Schmoelzer 2016]
- 103.8 s-1 for UDP (at pH 7.0 and 60°C); Nitrosomonas europaea [Schmoelzer 2016]
- 11.2 s-1 for D-fructose (isoform SUS3, with UDP-alpha-D-glucose as cosubstrate, at pH 9.5 and 25°C); Arabidopsis thaliana [Schmoelzer 2016]
- 11.2 s-1 for UDP-alpha-D-glucose (isoform SUS3, at pH 9.5 and 25°C); Arabidopsis thaliana [Schmoelzer 2016]
- 11.8 s-1 for D-fructose (with UDP-alpha-D-glucose as cosubstrate, at pH 8.0 and 37°C); Oryza sativa [Schmoelzer 2016]
- 121.7 s-1 for UDP (mutant enzyme SUS2-DELTA9, at pH 5.5 and 50°C); Glycyrrhiza uralensis [Zhang 2019]
- 122 s-1 for sucrose (isoform SUS4, with UDP as cosubstrate, at pH 7.0 and 37°C); Solanum tuberosum [Schmoelzer 2016]
- 122.7 s-1 for UDP (isoform SUS4, at pH 7.0 and 37°C); Solanum tuberosum [Schmoelzer 2016]
- 17.3 s-1 for D-fructose (isoform SUS1, with UDP-alpha-D-glucose as cosubstrate, at pH 9.5 and 25°C); Arabidopsis thaliana [Schmoelzer 2016]
- 17.3 s-1 for UDP (wild-type, pH 7, 37°C); Micractinium conductrix [Chen 2023]
- 18.1 s-1 for UDP-alpha-D-glucose (isoform SUS1, at pH 8.0 and 30°C); Pyrus pyrifolia [Schmoelzer 2016]
- 18.6 s-1 for D-fructose (isoform SUS4, with UDP-alpha-D-glucose as cosubstrate, at pH 9.5 and 25°C); Arabidopsis thaliana [Schmoelzer 2016]
- 18.6 s-1 for UDP-alpha-D-glucose (isoform SUS4, at pH 9.5 and 25°C); Arabidopsis thaliana [Schmoelzer 2016]
- 18.7 s-1 for D-fructose (isoform SUS1, with UDP-alpha-D-glucose as cosubstrate, at pH 8.0 and 30°C); Pyrus pyrifolia [Schmoelzer 2016]
- 19 s-1 for UDP (mutant S31D, pH 7, 37°C); Micractinium conductrix [Chen 2023]
- 2 s-1 for ADP (at pH 7.0 and 37°C); Thermosynechococcus vestitus [Schmoelzer 2016]
- 2.07 s-1 for ADP (at pH 7.5 and 30°C); Glycine max [Schmoelzer 2016]
- 2.2 s-1 for ADP-alpha-D-glucose (isoform SUS2, at pH 8.0 and 30°C); Pyrus pyrifolia [Schmoelzer 2016]
- 2.3 s-1 for D-fructose (with UDP-alpha-D-glucose as cosubstrate, at pH 7.5 and 37°C); Manihot esculenta [Schmoelzer 2016]
- 2.7 s-1 for ADP-alpha-D-glucose (isoform SUS1, at pH 8.0 and 30°C); Pyrus pyrifolia [Schmoelzer 2016]
- 2.9 s-1 for ADP-alpha-D-glucose (at pH 7.5 and 30°C); Glycine max [Schmoelzer 2016]
- 2.9 s-1 for D-fructose (with UDP-alpha-D-glucose as cosubstrate, at pH 7.0 and 37°C); Thermosynechococcus vestitus [Schmoelzer 2016]
- 20 s-1 for sucrose (with UDP as cosubstrate, at pH 7.5 and 30°C); Glycine max [Schmoelzer 2016]
- 20 s-1 for UDP (at pH 7.5 and 30°C); Glycine max [Schmoelzer 2016]
- 21.5 s-1 for D-fructose (with UDP-alpha-D-glucose as cosubstrate, at pH 7.5 and 30°C); Glycine max [Schmoelzer 2016]
- 21.5 s-1 for UDP-alpha-D-glucose (at pH 7.5 and 30°C); Glycine max [Schmoelzer 2016]
- 22.2 s-1 for ADP-alpha-D-glucose (at pH 8.0 and 37°C); Oryza sativa [Schmoelzer 2016]
- 25.7 s-1 for D-fructose (with ADP-alpha-D-glucose as cosubstrate, at pH 8.0 and 37°C); Oryza sativa [Schmoelzer 2016]
- 285 s-1 for ADP (at pH 7.0 and 37°C); Hordeum vulgare [Schmoelzer 2016]
- 285 s-1 for sucrose (with ADP as cosubstrate, at pH 7.0 and 37°C); Hordeum vulgare [Schmoelzer 2016]
- 3.1 s-1 for UDP (at pH 7.0 and 25°C); Vicia faba [Schmoelzer 2016]
- 3.5 s-1 for UDP (at pH 7.0 and 37°C); Thermosynechococcus vestitus [Schmoelzer 2016]
- 3.6 s-1 for sucrose (with ADP as cosubstrate, at pH 7.5 and 37°C); Manihot esculenta [Schmoelzer 2016]
- 3.9 s-1 for ADP (isoform SUS1, at pH 7.0 and 30°C); Pyrus pyrifolia [Schmoelzer 2016]
- 31.9 s-1 for ADP (at pH 7.0 and 60°C); Nitrosomonas europaea [Schmoelzer 2016]
- 39.5 s-1 for sucrose (SuSy2, 25°C); Nicotiana tabacum [Matic 2004]
- 4.2 s-1 for D-fructose (with ADP-alpha-D-glucose as cosubstrate, at pH 7.5 and 37°C); Manihot esculenta [Schmoelzer 2016]
- 4.3 s-1 for D-fructose (with UDP-alpha-D-glucose as cosubstrate, at pH 8.0 and 37°C); Nitrosomonas europaea [Schmoelzer 2016]
- 4.6 s-1 for UDP-alpha-D-glucose (at pH 7.0 and 37°C); Thermosynechococcus vestitus [Schmoelzer 2016]
- 4.9 s-1 for sucrose (with UDP as cosubstrate, at pH 7.5 and 37°C); Manihot esculenta [Schmoelzer 2016]
- 4.97 s-1 for sucrose (SuSy1, 25°C); Nicotiana tabacum [Matic 2004]
- 42 s-1 for sucrose (with ADP as cosubstrate, at pH 7.0 and 60°C); Nitrosomonas europaea [Schmoelzer 2016]
- 435 s-1 for sucrose (with UDP as cosubstrate, at pH 7.0 and 37°C); Hordeum vulgare [Schmoelzer 2016]
- 435 s-1 for UDP (at pH 7.0 and 37°C); Hordeum vulgare [Schmoelzer 2016]
- 450 s-1 for ADP (isoform SUS1, at pH 7.0 and 37°C); Arabidopsis thaliana [Schmoelzer 2016]
- 450 s-1 for sucrose (isoform SUS1, with ADP as cosubstrate, at pH 7.0 and 37°C); Arabidopsis thaliana [Schmoelzer 2016]
- 5.4 s-1 for sucrose (isoform SUS1, with UDP as cosubstrate, at pH 7.0 and 30°C); Pyrus pyrifolia [Schmoelzer 2016]
- 5.4 s-1 for UDP (isoform SUS1, at pH 7.0 and 30°C); Pyrus pyrifolia [Schmoelzer 2016]
- 5.7 s-1 for ADP-alpha-D-glucose (at pH 8.0 and 37°C); Nitrosomonas europaea [Schmoelzer 2016]
- 5.8 s-1 for D-fructose (isoform SUS6, with UDP-alpha-D-glucose as cosubstrate, at pH 9.5 and 25°C); Arabidopsis thaliana [Schmoelzer 2016]
- 5.8 s-1 for UDP-alpha-D-glucose (isoform SUS6, at pH 9.5 and 25°C); Arabidopsis thaliana [Schmoelzer 2016]
- 5.9 s-1 for UDP (at pH 7.5 and 37°C); Manihot esculenta [Schmoelzer 2016]
- 50 s-1 for UDP (mutant enzyme SUS1-DELTA9, at pH 5.5 and 50°C); Glycyrrhiza uralensis [Zhang 2019]
- 51.2 s-1 for sucrose (wild type enzyme isoform SUS1, at pH 5.5 and 50°C); Glycyrrhiza uralensis [Zhang 2019]
- 6 s-1 for sucrose (pH 7.0, 37°C, purified recombinant enzyme, with ADP in sucrose cleavage); Thermosynechococcus vestitus [Figueroa 2013]
- 6.1 s-1 for sucrose (isoform SUS1, with UDP as cosubstrate, at pH 6.5 and 35°C); Beta vulgaris [Schmoelzer 2016]
- 6.1 s-1 for sucrose (isoform SUS2, with UDP as cosubstrate, at pH 6.5 and 35°C); Beta vulgaris [Schmoelzer 2016]
- 6.1 s-1 for UDP (isoform SUS1, at pH 6.5 and 35°C); Beta vulgaris [Schmoelzer 2016]
- 6.1 s-1 for UDP (isoform SUS2, at pH 6.5 and 35°C); Beta vulgaris [Schmoelzer 2016]
- 6.7 s-1 for UDP-alpha-D-glucose (at pH 8.0 and 37°C); Nitrosomonas europaea [Schmoelzer 2016]
- 62 s-1 for UDP (wild type enzyme isoform SUS1, at pH 5.5 and 50°C); Glycyrrhiza uralensis [Zhang 2019]
- 7.3 s-1 for sucrose (isoform SUS1, with UDP as cosubstrate, at pH 6.0 and 25°C); Arabidopsis thaliana [Schmoelzer 2016]
- 7.3 s-1 for UDP (isoform SUS1, at pH 6.0 and 25°C); Arabidopsis thaliana [Schmoelzer 2016]
- 7.3 s-1 for UDP-alpha-D-glucose (isoform SUS1, at pH 9.5 and 25°C); Arabidopsis thaliana [Schmoelzer 2016]
- 7.4 s-1 for D-fructose (with ADP-alpha-D-glucose as cosubstrate, at pH 8.0 and 37°C); Nitrosomonas europaea [Schmoelzer 2016]
- 74.8 s-1 for UDP (wild type enzyme isoform SUS2, at pH 5.5 and 50°C); Glycyrrhiza uralensis [Zhang 2019]
- 76.8 s-1 for sucrose (mutant enzyme SUS1-DELTA9, at pH 5.5 and 50°C); Glycyrrhiza uralensis [Zhang 2019]
- 82 s-1 for UDP (at pH 7.0 and 60°C); Acidithiobacillus caldus [Schmoelzer 2016]
- 87.1 s-1 for sucrose (wild type enzyme isoform SUS2, at pH 5.5 and 50°C); Glycyrrhiza uralensis [Zhang 2019]
- 9.8 s-1 for ADP (at pH 7.5 and 37°C); Manihot esculenta [Schmoelzer 2016]
- 9.8 s-1 for ADP-alpha-D-glucose (at pH 7.5 and 37°C); Manihot esculenta [Schmoelzer 2016]
- 9.8 s-1 for UDP-alpha-D-glucose (at pH 7.5 and 37°C); Manihot esculenta [Schmoelzer 2016]
- 907 s-1 for sucrose (isoform SUS1, with UDP as cosubstrate, at pH 7.0 and 37°C); Arabidopsis thaliana [Schmoelzer 2016]
- 907 s-1 for UDP (isoform SUS1, at pH 7.0 and 37°C); Arabidopsis thaliana [Schmoelzer 2016]
- 96.7 s-1 for sucrose (with UDP as cosubstrate, at pH 7.0 and 60°C); Nitrosomonas europaea [Schmoelzer 2016]
- 97.1 s-1 for ADP (at pH 7.0 and 60°C); Acidithiobacillus caldus [Schmoelzer 2016]
- 99.6 s-1 for sucrose (mutant enzyme SUS2-DELTA9, at pH 5.5 and 50°C); Glycyrrhiza uralensis [Zhang 2019]
- 99.7 s-1 for ADP (isoform SUS4, at pH 7.0 and 37°C); Solanum tuberosum [Schmoelzer 2016]
- 99.7 s-1 for sucrose (isoform SUS4, with ADP as cosubstrate, at pH 7.0 and 37°C); Solanum tuberosum [Schmoelzer 2016]

kcat/KM:
- 0.036 mM-1 s-1 for D-fructose (pH 7.0, 60°C, with UDP-glucose); Nitrosomonas europaea [Wu 2015]
- 0.3 mM-1 s-1 for sucrose (pH 7.0, 60°C, with UDP); Nitrosomonas europaea [Diricks 2015]
- 0.38 mM-1 s-1 for D-fructose (pH 7.0, 37°C, recombinant enzyme, with UDP-glucose); Thermosynechococcus vestitus [Figueroa 2013]
- 0.406 mM-1 s-1 for D-fructose (pH 7.0, 37°C, recombinant enzyme, with ADP-glucose); Thermosynechococcus vestitus [Figueroa 2013]
- 1 mM-1 s-1 for sucrose (pH 7.0, 60°C, with ADP); Nitrosomonas europaea [Diricks 2015]
- 1.33 mM-1 s-1 for D-fructose (pH 7.0, 60°C, with ADP-glucose); Nitrosomonas europaea [Wu 2015]
- 11.18 mM-1 s-1 for sucrose (wild type enzyme isoform SUS1, at pH 5.5 and 50°C); Glycyrrhiza uralensis [Zhang 2019]
- 130.3 mM-1 s-1 for UDP-glucose (pH 7.0, 60°C); Nitrosomonas europaea [Wu 2015]
- 14 mM-1 s-1 for CDP (pH 7.0, 60°C); Nitrosomonas europaea [Diricks 2015]
- 150 mM-1 s-1 for UDP (pH 7.0, 60°C); Nitrosomonas europaea [Diricks 2015]
- 2.29 mM-1 s-1 for sucrose (mutant enzyme SUS2-DELTA9, at pH 5.5 and 50°C); Glycyrrhiza uralensis [Zhang 2019]
- 2.673 mM-1 s-1 for UDP-glucose (pH 7.0, 37°C, recombinant enzyme); Thermosynechococcus vestitus [Figueroa 2013]
- 3.56 mM-1 s-1 for sucrose (wild type enzyme isoform SUS2, at pH 5.5 and 50°C); Glycyrrhiza uralensis [Zhang 2019]
- 39 mM-1 s-1 for GDP (pH 7.0, 60°C); Nitrosomonas europaea [Diricks 2015]
- 407.83 mM-1 s-1 for UDP (mutant enzyme SUS2-DELTA9, at pH 5.5 and 50°C); Glycyrrhiza uralensis [Zhang 2019]
- 7.5 mM-1 s-1 for ADP-glucose (pH 7.0, 60°C); Nitrosomonas europaea [Wu 2015]
- 70.09 mM-1 s-1 for ADP-glucose (pH 7.0, 37°C, recombinant enzyme); Thermosynechococcus vestitus [Figueroa 2013]
- 71 mM-1 s-1 for ADP (pH 7.0, 60°C); Nitrosomonas europaea [Diricks 2015]
- 8.01 mM-1 s-1 for sucrose (mutant enzyme SUS1-DELTA9, at pH 5.5 and 50°C); Glycyrrhiza uralensis [Zhang 2019]
- 84.3 mM-1 s-1 for UDP (wild type enzyme isoform SUS2, at pH 5.5 and 50°C); Glycyrrhiza uralensis [Zhang 2019]
- 84.42 mM-1 s-1 for UDP (wild type enzyme isoform SUS1, at pH 5.5 and 50°C); Glycyrrhiza uralensis [Zhang 2019]
- 85.75 mM-1 s-1 for UDP (mutant enzyme SUS1-DELTA9, at pH 5.5 and 50°C); Glycyrrhiza uralensis [Zhang 2019]

Specific activity:
- SuSy activity: 90 mU/g FW in wild-type tubers, 170-250 mU/g FW in transgenic overexpressing tubers; Solanum tuberosum [Baroja-Fernandez 2009]
- enzyme activity during seed development, overview; Cicer arietinum [Kumar 2009]
- specific activities in engineered and wild-type lines, the first show higher activities, in nmol/min x g FW; Cicer arietinum [Kaur 2009]
- the level of sucrose synthase activity in the developing cotyledons of plant genotypes differing in seed sizeat 500 to 600 growing degree days is correlated with the final seed size at maturity; Cicer arietinum [Turner 2009]
- 0.003 µmol/min/mg (value about, degrading direction, leaf, 20 days after anthesis); Cucumis sativus [Hu 2009]
- 0.003 µmol/min/mg (value about, synthezising direction, leaf, 2 days before anthesis); Cucumis sativus [Hu 2009]
- 0.004167 µmol/min/mg (value about, synthezising direction, leaf, 8 days after anthesis); Cucumis sativus [Hu 2009]
- 0.005 µmol/min/mg (value about, degrading direction, leaf, 16 days after anthesis); Cucumis sativus [Hu 2009]
- 0.005 µmol/min/mg (value about, synthezising direction, leaf, 16 days after anthesis); Cucumis sativus [Hu 2009]
- 0.0067 µmol/min/mg (value about, degrading direction, leaf, 12 days after anthesis); Cucumis sativus [Hu 2009]
- 0.0067 µmol/min/mg (value about, synthezising direction, leaf, 20 days after anthesis); Cucumis sativus [Hu 2009]
- 0.0067 µmol/min/mg (value about, synthezising direction, mesocarp tissue, 16 days after anthesis); Cucumis sativus [Hu 2009]
- 0.0083 µmol/min/mg (value about, degrading direction, leaf, 4 days and 8 days after anthesis); Cucumis sativus [Hu 2009]
- 0.0083 µmol/min/mg (value about, synthezising direction, mesocarp tissue, 2 days before anthesis); Cucumis sativus [Hu 2009]
- 0.0083 µmol/min/mg (value about, synthezising direction, mesocarp tissue, 20 days after anthesis); Cucumis sativus [Hu 2009]
- 0.01 µmol/min/mg (crude extract, recombinant enzyme in Escherichia coli); Solanum tuberosum [Sauerzapfe 2008]
- 0.01 µmol/min/mg (value about, degrading direction, leaf, day of anthesis); Cucumis sativus [Hu 2009]
- 0.01 µmol/min/mg (value about, synthezising direction, mesocarp tissue, 12 days after anthesis); Cucumis sativus [Hu 2009]
- 0.0125 µmol/min/mg (value about, degrading direction, leaf, 2 days before anthesis); Cucumis sativus [Hu 2009]
- 0.0125 µmol/min/mg (value about, synthezising direction, mesocarp tissue, 8 days after anthesis); Cucumis sativus [Hu 2009]
- 0.013 µmol/min/mg (value about, synthezising direction, mesocarp tissue, day of anthesis); Cucumis sativus [Hu 2009]
- 0.1 µmol/min/mg (value about, degrading direction, mesocarp tissue, 2 days before anthesis and day of anthesis); Cucumis sativus [Hu 2009]
- 0.1167 µmol/min/mg (value about, degrading direction, mesocarp tissue, 4 days after anthesis); Cucumis sativus [Hu 2009]
- 0.183 µmol/min/mg (value about, degrading direction, mesocarp tissue, 8 days after anthesis); Cucumis sativus [Hu 2009]
- 0.2083 µmol/min/mg (value about, synthezising direction, mesocarp tissue, 12 to 20 days after anthesis); Cucumis sativus [Hu 2009]
- 0.3 µmol/min/mg (crude extract, recombinant enzyme in Saccharomyces cerevisiae); Solanum tuberosum [Sauerzapfe 2008]
- 0.33 µmol/min/mg (SUS activity in rice grain untreated during grain filling); Oryza sativa [Tang 2009]
- 0.45 µmol/min/mg (SUS activity in rice grain treated with abscisic acid during grain filling); Oryza sativa [Tang 2009]
- 0.53 µmol/min/mg (SUS activity in rice grain treated with sducrose and abscisic acid during grain filling); Oryza sativa [Tang 2009]
- 0.66 µmol/min/mg (SUS activity in rice grain treated with sucrose during grain filling); Oryza sativa [Tang 2009]
- 0.89 µmol/min/mg; Oryza sativa [Elling 1993]
- 0.91 µmol/min/mg; Beta vulgaris [Avigad 1966]
- 10 µmol/min/mg (isozyme SS1); Zea mays [Echt 1985]
- 128 µmol/min/mg (sucrose cleavage); Zea mays [Tsai 1974]
- 136.1 µmol/min/mg; Beta vulgaris [Klotz 2003]
- 15.1 µmol/min/mg; Glycine max [Morell 1985]
- 180 µmol/min/mg (sucrose synthesis); Zea mays [Tsai 1974]
- 2.8 µmol/min/mg; Solanum tuberosum [Murata 1972]
- 3.54 µmol/min/mg; Oryza sativa [Murata 1972]
- 3.85 µmol/min/mg; Zea mays [Su 1978]
- 4.35 µmol/min/mg; Zea mays [Wöstemeyer 1981]
- 4.5 µmol/min/mg (purified recombinant enzyme, expressed in Escherichia coli); Solanum tuberosum [Sauerzapfe 2008]
- 6 µmol/min/mg (isozyme SS2); Zea mays [Echt 1985]
- 6.8 µmol/min/mg (wild-type line ICCV 96029); Cicer arietinum [Kaur 2009]
- 6.9 µmol/min/mg (purified recombinant enzyme, expressed in Saccharomyces cerevisiae); Solanum tuberosum [Sauerzapfe 2008]
- 8.34 µmol/min/mg; Vicia faba [Ross 1992]
- 9.39 µmol/min/mg (pH 7, 37°C); Micractinium conductrix [Chen 2023]
- 9.5 µmol/min/mg (wild-type line 96030); Cicer arietinum [Kaur 2009]

References:
[Avigad 1966] Avigad, G.; Milner, Y. UDP-Glucose:fructose transglucosylase from suger beet roots (1966), Methods Enzymol., 8, 341-345.
[Moriguchi 1988] Moriguchi, T.; Yamaki, S. Purification and characterization of sucrose synthase from peach (Prunus persica) fruit (1988), Plant Cell Physiol., 29, 1361-1366.
[Anand 1986] Anand, S.; Singh, R. Sucrose synthase from immature wheat grains (1986), J. Plant Sci. Res., 2, 1-10.
[Hisajima 1981] Hisajima, S.; Ito, T. Purification and properties of sucrose synthetase from morning glory callus cells (1981), Biol. Plant., 23, 356-364.
[Duran 1977] Duran, W.R.; Pontis, H.G. Sucrose metabolism in green algae. I. The presence of sucrose synthetase and sucrose phosphate synthetase (1977), Mol. Cell. Biochem., 16, 149-152.
[Elling 1993] Elling, L.; Kula, M.R. Purification of sucrose synthase from rice and its protein-chemical characterization (1993), J. Biotechnol., 29, 277-286.
[Wöstemeyer 1981] Wöstemeyer, J.; Behrens, U.; Merckelbach, A.; Muller, M.; Starlinger, P. Translation of Zea mays endosperm sucrose-synthase mRNA in vitro (1981), Eur. J. Biochem., 114, 39-44.
[Nomura 1973] Nomura, T.; Akazawa, T. Enzymic mechanism of starch stynthesis in ripening rice grains. VII. Purification and enzymic properties of sucrose synthetase (1973), Arch. Biochem. Biophys., 156, 644-652.
[Murata 1972] Murata, T. Sucrose synthetase of rice grains and potato tubers (1972), Agric. Biol. Chem., 36, 1815-1818.
[Su 1978] Su, J.C.; Preiss, J. Purification and properties of sucrose synthase from maize (1978), Plant Physiol., 61, 389-393.
[Morell 1985] Morell, M.; Copeland, L. Sucrose synthase of soybean nodules (1985), Plant Physiol., 78, 149-154.
[Echt 1985] Echt, C.S.; Chourey, P.S. A comparison of two sucrose synthetase isozymes from normal and shrunken-1 maize (1985), Plant Physiol., 79, 530-536.
[Graham 1978] Graham, L.L.; Johnson, M.A. Sucrose synthetase from triploid quaking aspen callus (1978), Phytochemistry, 17, 1231-1233.
[Gross 1982] Gross, K.C.; Pharr, D.M. Cucumber fruit sucrose synthetase isozymes (1982), Phytochemistry, 21, 1241-1244.
[Ross 1992] Ross, H.A.; Davies, H.V. Purification and characterization of sucrose synthase from the cotyledons of Vicia faba L. (1992), Plant Physiol., 100, 1008-1013.
[Tsai 1974] Tsai, C.Y. Sucrose-UDP glucosyltransferase of Zea mays endosperm (1974), Phytochemistry, 13, 885-891.
[Porchia 1999] Porchia, A.C.; Curatti, L.; Salerno, G.L. Sucrose metabolism in cyanobacteria: sucrose synthase from Anabaena sp. strain PCC 7119 is remarkably different from the plant enzymes with respect to substrate affinity and amino-terminal sequence (1999), Planta, 210, 34-40.
[Tanase 2000] Tanase, K.; Yamaki, S. Purification and characterization of two sucrose synthase isoforms from Japanese pear fruit (2000), Plant Cell Physiol., 41, 408-414.
[Nakai 1997] Nakai, T.; Tonouchi, N.; Tsuchida, T.; Mori, H.; Sakai, F.; Hayashi, T. Expression and characterization of sucrose synthase from mung bean seedlings in Escherichia coli (1997), Biosci. Biotechnol. Biochem., 61, 1500-1503.
[Schäfer 2004a] Schäfer, W.E.; Rohwer, J.M.; Botha, F.C. A kinetic study of sugarcane sucrose synthase (2004), Eur. J. Biochem., 271, 3971-3977.
[Schafer 2005] Schafer, W.E.; Rohwer, J.M.; Botha, F.C. Partial purification and characterisation of sucrose synthase in sugarcane (2005), J. Plant Physiol., 162, 11-20.
[Baroja-Fernandez 2003] Baroja-Fernandez, E.; Munoz, F.J.; Saikusa, T.; Rodriguez-Lopez, M.; Akazawa, T.; Pozueta-Romero, J. Sucrose synthase catalyzes the de novo production of ADPglucose linked to starch biosynthesis in heterotrophic tissues of plants (2003), Plant Cell Physiol., 44, 500-509.
[Klotz 2003] Klotz, K.L.; Finger, F.L.; Shelver, W.L. Characterization of two sucrose synthase isoforms in sugar beet root (2003), Plant Physiol. Biochem., 41, 107-115.
[Matic 2004] Matic, S.; Akerlund, H.E.; Everitt, E.; Widell, S. Sucrose synthase isoforms in cultured tobacco cells (2004), Plant Physiol. Biochem., 42, 299-306.
[Kumar 2009] Kumar, A.; Turner, N. Growth and sucrose synthase activity of developing chickpea (Cicer arietinum L.) seeds under field conditions (2009), Aust. J. Crop Sci., 3, 20-27.
[Turner 2009] Turner, N.; Furbank, R.; Berger, J.; Gremigni, P.; Abbo, S.; Leport, L. Seed size is associated with sucrose synthase activity in developing cotyledons of chickpea (2009), Crop Sci., 49, 621-627.
[Sauerzapfe 2008] Sauerzapfe, B.; Engels, L.; Elling, L. Broadening the biocatalytic properties of recombinant sucrose synthase 1 from potato (Solanum tuberosum L.) by expression in Escherichia coli and Saccharomyces cerevisiae (2008), Enzyme Microb. Technol., 43, 289-296.
[Kaur 2009] Kaur, S.; Gupta, A.; Kaur, N.; Sandhu, J.; Gupta, S. Antioxidative enzymes and sucrose synthase contribute to cold stress tolerance in chickpea (2009), J. Agron. Crop Sci., 195, 393-397.
[Tang 2009] Tang, T.; Xie, H.; Wang, Y.; Lue, B.; Liang, J. The effect of sucrose and abscisic acid interaction on sucrose synthase and its relationship to grain filling of rice (Oryza sativa L.) (2009), J. Exp. Bot., 60, 2641-2652.
[Baroja-Fernandez 2009] Baroja-Fernandez, E.; Munoz, F.J.; Montero, M.; Etxeberria, E.; Sesma, M.T.; Ovecka, M.; Bahaji, A.; Ezquer, I.; Li, J.; Prat, S.; Pozueta-Romero, J. Enhancing sucrose synthase activity in transgenic potato (Solanum tuberosum L.) tubers results in increased levels of starch, ADPglucose and UDPglucose and total yield (2009), Plant Cell Physiol., 50, 1651-1662.
[Hu 2009] Hu, L.; Meng, F.; Wang, S.; Sui, X.; Li, W.; Wei, Y.; Sun, J.; Zhang, Z. Changes in carbohydrate levels and their metabolic enzymes in leaves, phloem sap and mesocarp during cucumber (Cucumis sativus L.) fruit development (2009), Sci. Hortic., 121, 131-137.
[Baroja-Fernandez 2012] Baroja-Fernandez, E.; Munoz, F.J.; Li, J.; Bahaji, A.; Almagro, G.; Montero, M.; Etxeberria, E.; Hidalgo, M.; Sesma, M.T.; Pozueta-Romero, J. Sucrose synthase activity in the sus1/sus2/sus3/sus4 Arabidopsis mutant is sufficient to support normal cellulose and starch production (2012), Proc. Natl. Acad. Sci. USA, 109, 321-326.
[Diricks 2015] Diricks, M.; De Bruyn, F.; Van Daele, P.; Walmagh, M.; Desmet, T. Identification of sucrose synthase in nonphotosynthetic bacteria and characterization of the recombinant enzymes (2015), Appl. Microbiol. Biotechnol., 99, 8465-8474.
[Figueroa 2013] Figueroa, C.; Asencion Diez, M.; Kuhn, M.; McEwen, S.; Salerno, G.; Iglesias, A.; Ballicora, M. The unique nucleotide specificity of the sucrose synthase from Thermosynechococcus elongatus (2013), FEBS Lett., 587, 165-169.
[Wu 2015] Wu, R.; Asencion Diez, M.D.; Figueroa, C.M.; Machtey, M.; Iglesias, A.A.; Ballicora, M.A.; Liu, D. The crystal structure of Nitrosomonas europaea sucrose synthase reveals critical conformational changes and insights into sucrose metabolism in prokaryotes (2015), J. Bacteriol., 197, 2734-2746.
[Schmoelzer 2016] Schmoelzer, K.; Gutmann, A.; Diricks, M.; Desmet, T.; Nidetzky, B. Sucrose synthase A unique glycosyltransferase for biocatalytic glycosylation process development (2016), Biotechnol. Adv., 34, 88-111 .
[Zhang 2019] Zhang, L.; Gao, Y.; Liu, X.; Guo, F.; Ma, C.; Liang, J.; Feng, X.; Li, C. Mining of sucrose synthases from Glycyrrhiza uralensis and their application in the construction of an efficient UDP-recycling system (2019), J. Agric. Food Chem., 67, 11694-11702 .
[Diricks 2017] Diricks, M.; Gutmann, A.; Debacker, S.; Dewitte, G.; Nidetzky, B.; Desmet, T. Sequence determinants of nucleotide binding in sucrose synthase improving the affinity of a bacterial sucrose synthase for UDP by introducing plant residues (2017), Protein Eng. Des. Sel., 30, 141-148 .
[Chen 2023] Chen, K.; Lin, L.; Ma, R.; Ding, J.; Pan, H.; Tao, Y.; Li, Y.; Jia, H. Identification of sucrose synthase from Micractinium conductrix to favor biocatalytic glycosylation (2023), Front. Microbiol., 14, 1220208.